Organism: Symbiobacterium thermophilum (strain DSM 24528 / JCM 14929 / IAM 14863 / T)

Sub-pathway: D-glyceraldehyde 3-phosphate and acetaldehyde from 2-deoxy-alpha-D-ribose 1-phosphate
Step 1 of 2: Phosphopentomutase, gene deoB (STH1820), UniProt Q67ND8, EC 5.4.2.7
  2-deoxy-alpha-D-ribose 1-phosphate = 2-deoxy-D-ribose 5-phosphate [RHEA:27658]
  alpha-D-ribose 1-phosphate = D-ribose 5-phosphate [RHEA:18793]
  Cofactors: Mn(2+)
  Location: Cytoplasm
  Function: Isomerase that catalyzes the conversion of deoxy-ribose 1-phosphate (dRib-1-P) and ribose 1-phosphate (Rib-1-P) to deoxy-ribose 5-phosphate (dRib-5-P) and ribose 5-phosphate (Rib-5-P), respectively.
  Evidence for the pathway: by sequence model
Step 2 of 2: Deoxyribose-phosphate aldolase, gene deoC (STH565), UniProt Q67RZ3, EC 4.1.2.4
  2-deoxy-D-ribose 5-phosphate = D-glyceraldehyde 3-phosphate + acetaldehyde [RHEA:12821]
  Location: Cytoplasm
  Function: Catalyzes a reversible aldol reaction between acetaldehyde and D-glyceraldehyde 3-phosphate to generate 2-deoxy-D-ribose 5-phosphate.
  Evidence for the pathway: by sequence model

Pathway: 2-deoxy-D-ribose 1-phosphate degradation (carbohydrate degradation) in Symbiobacterium thermophilum (strain DSM 24528 / JCM 14929 / IAM 14863 / T).
